pathway: Glucosinolate biosynthesis

ModelSEED model template for mycobacteria. Each reaction is followed by the functional roles that bring it into a model.

2-(2'-Methylthio)ethylmalate <=> 3-(2'-Methylthio)ethylmalate (rxn13975; conditional)
H2O + S-(Phenylacetothiohydroximoyl)-L-cysteine <=> NH3 + Pyruvate + H+ + Phenylthioacetohydroximate (rxn14068; gapfilling)
H2O + Acetyl-CoA + 9-Methylthio-2-nonanoic acid <=> CoA + H+ + 2-(7'-Methylthio)heptylmalate (rxn14102; conditional)
2-(7'-Methylthio)heptylmalate <=> 3-(7'-Methylthio)heptylmalate (rxn14156; conditional)
2 NADPH + 2 O2 + 2 H+ + L-Homophenylalanine <=> 3 H2O + 2 NADP + CO2 + 3-Phenylpropionaldoxim (rxn14127; conditional)
H2O + S-(Hydroxyphenylacetothiohydroximoyl)-L-cysteine <=> NH3 + Pyruvate + H+ + p-Hydroxyphenylacetothiohydroximate (rxn14130; gapfilling)
UDP-glucose + p-Hydroxyphenylacetothiohydroximate <=> UDP + p-Hydroxybenzyldesulphoglucosinolate (rxn14194; conditional)
2 NADPH + 2 O2 + 2 H+ + L-Valine <=> 3 H2O + 2 NADP + CO2 + Isobutyraldehyde oxime (rxn14165; conditional)
H2O + Acetyl-CoA + 2-Oxo-5-methylthiopentanoic acid <=> CoA + H+ + 2-(3'-Methylthio)propylmalate (rxn14183; conditional)
2-(3'-Methylthio)propylmalate <=> 3-(3'-Methylthio)propylmalate (rxn14248; conditional)
H2O + Acetyl-CoA + 2-Oxo-7-methylthioheptanoic acid <=> CoA + H+ + 2-(5'-Methylthio)pentylmalate (rxn14205; conditional)
2-(5'-Methylthio)pentylmalate <=> 3-(5'-Methylthio)pentylmalate (rxn14278; conditional)
NADPH + O2 + H+ + L-Cysteine + 4-Methylthiobutanaldoxime <=> 2 H2O + NADP + S-(4-Methylthiobutylthiohydroximoyl)-L-cysteine (rxn14273; gapfilling)
H2O + S-(4-Methylthiobutylthiohydroximoyl)-L-cysteine <=> NH3 + Pyruvate + H+ + 4-Methylthiobutylthiohydroximate (rxn14339; gapfilling)
UDP-glucose + 4-Methylthiobutylthiohydroximate <=> UDP + 3-Methylthiopropyl-desulfoglucosinolate (rxn14074; conditional)
3-phosphoadenylylsulfate + 3-Methylthiopropyl-desulfoglucosinolate <=> Adenosine 3-5-bisphosphate + H+ + Glucoiberverin (rxn14133; gapfilling)
3-phosphoadenylylsulfate + p-Hydroxybenzyldesulphoglucosinolate <=> Adenosine 3-5-bisphosphate + H+ + Sinalbin (rxn14025; gapfilling)
3-phosphoadenylylsulfate + 4-Methylthiobutyl-desulfoglucosinolate <=> Adenosine 3-5-bisphosphate + H+ + Glucoerucin (rxn14362; gapfilling)
H2O + Acetyl-CoA + 2-Oxo-6-methylthiohexanoic acid <=> CoA + H+ + 2-(4'-Methylthio)butylmalate (rxn14308; conditional)
2-(4'-Methylthio)butylmalate <=> 3-(4'-Methylthio)butylmalate (rxn14059; conditional)
H2O + Acetyl-CoA + 8-Methylthio-2-octanoic acid <=> CoA + H+ + 2-(6'-Methylthio)hexylmalate (rxn14347; conditional)
2-(6'-Methylthio)hexylmalate <=> 3-(6'-Methylthio)hexylmalate (rxn13995; conditional)
2 NADPH + 2 O2 + 2 H+ + L-Leucine <=> 3 H2O + 2 NADP + CO2 + 3-Methylbutyraldehyde oxime (rxn14376; conditional)
2 NADPH + 2 O2 + 2 H+ + L-Isoleucine => 3 H2O + 2 NADP + CO2 + 2-methylbutanal oxime (rxn16240; gapfilling)
2 NADPH + 2 O2 + L-Phenylalanine + 2 H+ => 3 H2O + 2 NADP + CO2 + (E)-Phenylacetaldoxime (rxn16422; gapfilling)